Kif3a: innate immunity interactions
Curated in InnateDB. Organism: Mus musculus.

Stab1 physically associates with Kif3a gene (physical association; Kif3a DNA). chromatin immunoprecipitation assay, T-helper 2 cell, PMID 17057718